Regulon: phoP regulon
Organism: Bacillus subtilis subsp. subtilis str. 168
Source: Abasy Atlas
Regulator gene: BSU29110, two-component response regulator

Activated targets (60):
- pstS (BSU24990), phosphate-binding protein PstS: weak evidence
- ykoL (BSU13330), stress response protein YkoL: weak evidence
- phrK (BSU18920), phosphatase RapK inhibitor: weak evidence
- tuaE (BSU35570), teichuronic acid biosynthesis protein TuaE: weak evidence
- pstB2 (BSU24960), phosphate ABC transporter (ATP-binding protein): weak evidence
- skfG (BSU01970), hypothetical protein: weak evidence
- BSU35609, pseudo: weak evidence
- treR (BSU07820), trehalose operon transcriptional repressor: weak evidence
- ydjM (BSU06250), hypothetical protein: weak evidence
- yycQ (BSU40260), hypothetical protein: weak evidence
- yycP (BSU40270), hypothetical protein: weak evidence
- yfkN (BSU07840), nucleotide phosphoesterase: weak evidence
- comS (BSU03500), competence protein S: weak evidence
- rapK (BSU18910), response regulator aspartate phosphatase K: weak evidence
- tuaB (BSU35600), teichuronic acid biosynthesis protein TuaB: weak evidence
- yjdB (BSU11990), hypothetical protein: weak evidence
- yycO (BSU40280), hypothetical protein: weak evidence
- yqgI (BSU24970), phosphate ABC transporter (permease): weak evidence
- yqgH (BSU24980), phosphate ABC transporter (permease): weak evidence
- resB (BSU23140), cytochrome c biogenesis protein ResB: weak evidence
- resC (BSU23130), cytochrome c biogenesis protein ResC: weak evidence
- yxiO (BSU39100), MFS transporter: weak evidence
- resD (BSU23120), transcriptional regulatory protein ResD: weak evidence
- resE (BSU23110), sensor histidine kinase: weak evidence
- phoP (BSU29110), alkaline phosphatase synthesis transcriptional regulatory protein PhoP: weak evidence
- tuaH (BSU35540), teichuronic acid biosynthesis glycosyltransferase TuaH: weak evidence
- phoR (BSU29100), alkaline phosphatase synthesis sensor protein PhoR: weak evidence
- vpr (BSU38090), minor extracellular protease vpr: weak evidence
- treA (BSU07810), trehalose-6-phosphate hydrolase: weak evidence
- tuaC (BSU35590), teichuronic acid biosynthesis glycosyltransferase TuaC: weak evidence
- yvyD (BSU35310), sigma-54 modulation protein: weak evidence
- tuaA (BSU35610), pseudo: weak evidence
- tuaF (BSU35560), teichuronic acid biosynthesis protein TuaF: weak evidence
- tuaG (BSU35550), teichuronic acid biosynthesis glycosyltransferase TuaG: weak evidence
- tuaD (BSU35580), UDP-glucose 6-dehydrogenase TuaD: weak evidence
- ydhF (BSU05730), hypothetical protein: weak evidence
- phoA (BSU09410), alkaline phosphatase: weak evidence
- skfE (BSU01950), SkfA peptide export ATP-binding protein SkfE: weak evidence
- skfF (BSU01960), bacteriocin-SkfA transport system permease SkfF: weak evidence
- phoB (BSU05740), alkaline phosphatase 3: weak evidence
- phoD (BSU02620), alkaline phosphatase D: weak evidence
- skfB (BSU01920), hypothetical protein: weak evidence
- skfC (BSU01935), sporulation-killing factor biosynthesis protein SkfC: weak evidence
- srfAA (BSU03480), surfactin synthase subunit 1: weak evidence
- treP (BSU07800), PTS system trehalose-specific EIIBC component: weak evidence
- srfAC (BSU03510), surfactin synthase subunit 3: weak evidence
- srfAB (BSU03490), surfactin synthase subunit 2: weak evidence
- skfH (BSU01980), thioredoxin: weak evidence
- srfAD (BSU03520), surfactin synthase thioesterase subunit: weak evidence
- ydjN (BSU06260), hypothetical protein: weak evidence
- glpT (BSU02140), glycerol-3-phosphate transporter: weak evidence
- resA (BSU23150), thiol-disulfide oxidoreductase ResA: weak evidence
- glpQ (BSU02130), glycerophosphoryl diester phosphodiesterase: weak evidence
- ykzB (BSU13320), hypothetical protein: weak evidence
- pstB1 (BSU24950), phosphate ABC transporter (ATP-binding protein): weak evidence
- bsn (BSU32540), extracellular ribonuclease: weak evidence
- yttP (BSU29630), TetR family transcriptional regulator: weak evidence
- tatAd (BSU02630), component of the twin-arginine pre-protein translocation pathway: weak evidence
- tatC1 (BSU02640), component of the twin-arginine pre-protein translocation pathway: weak evidence
- skfA (BSU01910), sporulation-killing factor SkfA: weak evidence

Repressed targets (7):
- tagD (BSU35740), glycerol-3-phosphate cytidylyltransferase: weak evidence
- tagE (BSU35730), poly(glycerol-phosphate) alpha-glucosyltransferase: weak evidence
- tagF (BSU35720), CDP-glycerol:poly: weak evidence
- tagG (BSU35710), teichoic acid translocation permease protein TagG: weak evidence
- tagA (BSU35750), N-acetylmannosaminyltransferase: weak evidence
- tagB (BSU35760), CDP-glycerol:glycerophosphate glycerophosphotransferase: weak evidence
- tagH (BSU35700), teichoic acids export ATP-binding protein TagH: weak evidence
